Acyp2 (MGI:MGI:1922822)
GO-CAM causal activity model. Organism: Mus musculus.

Annotated activities:
- Acyp2 has no recorded biological process [GO_REF:0000015]
Other statements:
- Acyp2 (located in mitochondrion) [PMID 18614015]